Organism: Homo sapiens

Regulation collected from pathway and interaction resources:
1. B2M (Beta-2-microglobulin) acts on [this gene product] [CellTalkDB, EMBRACE, Fantom5, STRING, Wang, iTALK; PMID 32196115]
2. FYN (Tyrosine-protein kinase Fyn) acts on [this gene product] [NetworKIN, Wang; PMID 17570479]
3. HLA-A (HLA class I histocompatibility antigen, A alpha chain) acts on [this gene product] [CellTalkDB, Fantom5, STRING, Wang, iTALK; PMID 32196115]
4. HLA-B (HLA class I histocompatibility antigen, B alpha chain) acts on [this gene product] [CellTalkDB, Fantom5, STRING, iTALK; PMID 32196115]
5. HLA-C (HLA class I histocompatibility antigen, C alpha chain) acts on [this gene product] [CellTalkDB, Fantom5, STRING, iTALK; PMID 31848223]
6. LCK (Tyrosine-protein kinase Lck) activates [this gene product] [SIGNOR, Wang; PMID 2470098]
7. PRKCB (Protein kinase C beta type) acts on [this gene product] [NetworKIN, PhosphoSite, phosphoELM; PMID 17570479]
8. Signalling regulators without a cited paper, each inhibits [this gene product]: CD28, CD80, CD86, GNAI1, GNAI2, GNAI3, GNAO1, GNAZ, GNB1, GNG2, RGS1 [Wang]
9. Signalling regulators without a cited paper, each activates [this gene product]: CD4, CSK, PAG1, PTPN6 [Wang]
10. Signalling regulators without a cited paper, each acts on [this gene product]: PRKCA [PhosphoSite, iPTMnet, phosphoELM]; PRKCD, PRKCE, PRKCG [PhosphoSite, phosphoELM]
11. NFATC1 (Nuclear factor of activated T-cells, cytoplasmic 1) activates (majority of sources) or inhibits [this gene product] [TRRUST, DoRothEA confidence D; PMID 15879122, 16219537]
12. NFATC2 (Nuclear factor of activated T-cells, cytoplasmic 2) represses transcription of [this gene product] [GEREDB, TRRUST, DoRothEA confidence D; PMID 15879122, 16219537]
13. NFKB1 (Nuclear factor NF-kappa-B p105 subunit) induces transcription of [this gene product] [GEREDB, TRRUST, DoRothEA confidence D; PMID 16219537]
14. Phosphorylation at Ser145 by PRKCA [PhosphoSite]
15. Phosphorylation at Ser148 by PRKCB [KEA, PhosphoSite, phosphoELM; PMID 17570479]; PRKCA [PhosphoSite, phosphoELM]; PRKCG [PhosphoSite, phosphoELM]; PRKCD [PhosphoSite, phosphoELM]; PRKCE [PhosphoSite, phosphoELM]
16. Binding partners, no direction known: CD247 [HINT, Wang; PMID 31461748, 35271814, 35985289, 37100770, 38657677]; CD3D [HINT, HPRD, Wang; PMID 31461748, 35271814, 35985289, 37100770, 38657677, 9485181]; ZAP70 [InnateDB, Wang; PMID 11493682]

Intercellular roles and location: cell surface, extracellular, intracellular, plasma membrane, plasma membrane transmembrane, receptor, transmembrane, transmembrane predicted
NetPath pathways: T Cell Receptor (TCR)
SignaLink pathways: T-cell receptor

Target: CD3G
Identifier: P09693
Protein name: T-cell surface glycoprotein CD3 gamma chain